Reaction: 5-Methylthio-D-ribose 1-phosphate + 3-Deazaadenine <-> Phosphate + 5'-Deoxy-5'-(methylthio)-3-deazaadenosine (SABIO-RK)
MetaNetX Reaction: MNXR131661

Homo sapiens: S-methyl-5'-thioadenosine phosphorylase (EC 2.4.2.28), MTAP (Q13126). Source: Purification and characterization of 5'-deoxy-5'-methylthioadenosine (MTA) phosphorylase from human liver (PMID 1903946).
  3-Deazaadenine + 5-Methylthio-D-ribose 1-phosphate => Phosphate + 5'-Deoxy-5'-(methylthio)-3-deazaadenosine; tissue liver; rate law Inhibition; pH 7, 37 °C; Ki(3-Deazaadenine) 2.2e-05 ± 4e-06 M, concentration(unknown compound) 4.444e-08 to 1.778e-07 M s^-1, concentration(5-Methylthio-D-ribose 1-phosphate) 0.0004 M